ATP synthase subunit 4, mitochondrial (ATP4, YPL078C, UniProt P05626)

Organism: Saccharomyces cerevisiae S288C
Location: Mitochondrion. Mitochondrion inner membrane
General function: Involved in hydrogen ion transmembrane transporter acti
Specific function: Mitochondrial membrane ATP synthase (F(1)F(0) ATP synthase or Complex V) produces ATP from ADP in the presence of a proton gradient across the membrane which is generated by electron transport complexes of the respiratory chain. F-type ATPases consist of two structural domains, F(1) - containing the extramembraneous catalytic core, and F(0) - containing the membrane proton channel, linked together by a central stalk and a peripheral stalk. During catalysis, ATP synthesis in the catalytic domain of F(1) is coupled via a rotary mechanism of the central stalk subunits to proton translocation. Part of the complex F(0) domain and the peripheric stalk, which acts as a stator to hold the catalytic alpha(3)beta(3) subcomplex and subunit a/ATP6 static relative to the rotary elements

Gene Ontology:
Component: membrane part; mitochondrial proton-transporting ATP synthase complex, coupling factor F(o); mitochondrial membrane part; cell part
Function: transporter activity; transmembrane transporter activity; substrate-specific transmembrane transporter activity; ion transmembrane transporter activity; cation transmembrane transporter activity; inorganic cation transmembrane transporter activity; monovalent inorganic cation transmembrane transporter activity; hydrogen ion transmembrane transporter activity
Process: purine nucleotide biosynthetic process; purine nucleoside triphosphate biosynthetic process; purine ribonucleoside triphosphate biosynthetic process; ATP biosynthetic process; ATP synthesis coupled proton transport; nitrogen compound metabolic process; cellular nitrogen compound metabolic process; nucleobase, nucleoside, nucleotide and nucleic acid metabolic process; nucleobase, nucleoside and nucleotide metabolic process; nucleoside phosphate metabolic process; metabolic process; nucleotide metabolic process; purine nucleotide metabolic process

References:
PMID 2892678, PMID 2553130, PMID 9169875, PMID 2883007, PMID 14562106, PMID 17761666